1,1-dichloroethylene-epoxide:glutathione S-(chloroepoxyethyl)transferase [2-(S-glutathionyl)acetyl-chloride-forming]
KEGG reaction R07092

Equation:
1,1-Dichloroethylene epoxide + Glutathione <=> 2-(S-Glutathionyl)acetyl chloride + Hydrochloric acid

Compounds:
Glutathione (C00051, C10H17N3O6S)
Hydrochloric acid (C01327, HCl)
1,1-Dichloroethylene epoxide (C14857, C2H2Cl2O)
2-(S-Glutathionyl)acetyl chloride (C14865, C12H18ClN3O7S)

Substrate-product pairs:
Glutathione / 2-(S-Glutathionyl)acetyl chloride (RC00069)
1,1-Dichloroethylene epoxide / 2-(S-Glutathionyl)acetyl chloride (RC02942)

Pathways:
Metabolism of xenobiotics by cytochrome P450 (map00980)

Enzymes:
glutathione transferase (EC 2.5.1.18)

Orthologs:
glutathione S-transferase (GST, gst, K00799): human GSTO2, GSTA5, GSTT4, GSTA1, GSTA2, GSTA3, GSTA4, GSTM1, GSTM2, GSTM3, GSTM4, GSTM5, GSTP1, GSTT1, GSTT2, MGST1, MGST2, MGST3, GSTT2B, GSTO1; budding yeast GTT1, URE2; Arabidopsis GSTF7, GSTF6, GSTF5, GSTF4, GSTU18, ERD9, GSTU24, GSTU25, GSTU26, GSTU13, GSTU14, GSTF14, GSTU28, GSTU15, GSTU16, AT1G65820, GSTU12, GSTU11, GSTU10, GSTU23, GSTU22, GSTU21, GSTU20, GSTU19, GSTF3, GSTU7, GSTU6, GSTU5, GSTU4, GSTU3, GSTU2, GSTU1, GSTF9, GSTF10, GSTF8, GSTF11, GSTU8, GSTU27, GSTL2, ATGSTF13, GSTF2, GSTL1, GSTL3, GSTF12, GSTT1, GSTT3, GSTT2, GSTU9; E. coli gstB, gstA, yfcF
prostaglandin-H2 D-isomerase / glutathione transferase (HPGDS, K04097): human HPGDS
glutathione S-transferase kappa 1 (GSTK1, K13299): human GSTK1
glutathione S-transferase P (GSTP, K23790): human GSTP1
